Pathway figure: Review on the molecular basis underlying the protective effects of Andrographis paniculata and andrographolide against myocardial injury
Paper: A review on the molecular basis underlying the protective effects of Andrographis paniculata and andrographolide against myocardial injury. Sok Kuan Wong, et al. Drug Des Devel Ther. 2021;15:4615-4632. PMC8591231, F6
Text mining of the figure suggests these Homo sapiens genes: EDN1, CAV1, ARHGEF12, EDNRB, NOS3, ENO4, TGFB1, TGFB2, TGFB3, COL6A1, COL6A2, COL6A3, COL6A5, COL6A6, COL7A1, COL8A1, COL8A2, COL9A1, COL9A2, COL9A3, COL10A1, COL11A1, COL11A2, COL12A1, COL13A1, COL14A1, COL15A1, COL16A1, COL17A1, COL18A1, COL19A1, COL20A1, COL21A1, COL22A1, COL23A1, COL24A1, COL25A1, COL26A1, COL27A1, COL28A1, COL1A1, COL1A2, COL4A1, COL4A2, COL4A3, COL4A4, COL4A5, COL4A6, COL5A1, COL5A2, COL5A3, TGFBR1, TGFBR2, TGFBR3, SMAD1, SMAD4, SMAD5, SMAD6, SMAD7, SMAD9, SMAD2, SMAD3, PLAT, PLG, SERPINE1, CCN2

Caption: The mechanism of action in the prevention of cardiac fibrosis and endothelial dysfunction. In myocardial injuries, the increased expressions of collagen I, collagen III, fibronectin, PAI-1, and CTGF are mediated through TGF-β/SMAD signalling pathway, leading to the increase in blood coagulation and cardiac fibrosis. High levels of ET-1, TXA2 and low level of PGI2 cause the inhibition of vasodilatation, resulting in endothelial dysfunction. Treatment with A. paniculata (Burm.f.) Nees and andrographolide reverse all these changes, leading to the reduction of cardiac fibrosis, improvement of endothelial function and fibrinolytic function (indicated by green arrows). The arrow pointing upward indicates an increase or activation while the arrow pointing downward indicates a decrease or inhibition.
